# Adult spleen
Organism: Homo sapiens
Source: UniProt tissue, tissue

Members (9):
- ACKR1, APAF1, CHST15, CKLF, EFNA4, INMT, NAPSA, NMI, SPIC